sqstm1 (ZFIN:ZDB-GENE-040426-2204)
Organism: Danio rerio
Type: Gene Ontology causal activity model

Annotated activities:
- sqstm1 acts causally upstream of or within regulation of autophagy [genetic interaction: PMID 28779098]
- sqstm1 acts causally upstream of or within locomotory behavior [mutant phenotype: PMID 25410659]
- sqstm1 acts causally upstream of or within axonogenesis [mutant phenotype: PMID 25410659]